Reaction class: C1c-C1y:C6a+*-*+C5x:C1a+C5a-C1a+C7x; C5a-C7x:S2a+*-*+O7x:C1c+O5a-C1y+O6a
KEGG reaction class RC03330 (atom-type changes at the reaction centre, the different atoms and the matched atoms)

Substrate-product pairs:
  (S)-Methylmalonyl-CoA / Narbonolide

Reactions:
  6 (S)-Methylmalonyl-CoA + Malonyl-CoA + 5 NADPH + 5 H+ <=> Narbonolide + 7 CoA + 7 CO2 + 5 NADP+ + 2 H2O (R06459)

Pathways:
  Biosynthesis of 12-, 14- and 16-membered macrolides (rn00522)
  Metabolic pathways (rn01100)
  Biosynthesis of secondary metabolites (rn01110)

Orthologs:
  narbonolide/10-deoxymethynolide synthase [EC:2.3.1.240 2.3.1.239] (K16000)
  narbonolide/10-deoxymethynolide synthase [EC:2.3.1.240 2.3.1.239] (K16001)
  narbonolide/10-deoxymethynolide synthase [EC:2.3.1.240 2.3.1.239] (K16002)
  narbonolide synthase [EC:2.3.1.240] (K16003)
